# P218
Type: synthetic organic

Targets:
- Plasmodium falciparum bifunctional dihydrofolate reductase-thymidylate synthase (pEC50 7.9; plasmodium falciparum; Primary human hepatocyte assay to assess inhibition of hepatic schizonts (prophylactic activity); PMID 29743474)
- Plasmodium falciparum bifunctional dihydrofolate reductase-thymidylate synthase (pIC50 7.2; plasmodium falciparum v1/s; [3H]-hypoxanthine incorporation; PMID 23035243)
- Plasmodium falciparum bifunctional dihydrofolate reductase-thymidylate synthase (pIC50 8.4; plasmodium falciparum nf54; Induction of male gamete activation (exflagellation) following 48 hour exposure of mature gametocytes to P218; PMID 33713651)
- Plasmodium falciparum bifunctional dihydrofolate reductase-thymidylate synthase (pEC50 7.3; plasmodium vivax; Primary human hepatocyte assay to assess inhibition of hepatic schizonts (prophylactic activity); PMID 29743474)
- Plasmodium falciparum bifunctional dihydrofolate reductase-thymidylate synthase (pIC50 8.3; plasmodium falciparum tm4; [3H]-hypoxanthine incorporation; PMID 23035243)